A compound

Properties:
* Sequence: Gly Ile Gly Lys Phe Leu His Ser Ala Lys Lys Phe Gly Lys Ala Phe Val Gly Glu Ile Met Asn Ser
* Type: Peptide
* Organism: Xenopus laevis [XLA:397766]

Pathways:
* Cationic antimicrobial peptide (CAMP) resistance (map01503)

Name of this compound: Magainin 2
KEGG compound C15936
Also called: Magainin II

Cross-references:
* CAS: 108433-95-0
* PubChem: 47205253
* ChEBI: 80190
* NIKKAJI: J352.857J
